RHEA:88043: isoliquiritigenin + ATP + H2O = isoliquiritigenin 4-O-phosphate + AMP + phosphate + 2 H(+)

Left side:
- isoliquiritigenin: CHEBI:310312; formula C15H12O4, charge 0; SMILES O=C(/C=C/c1ccc(O)cc1)c1ccc(O)cc1O
- ATP [ATP(4−)]: CHEBI:30616; formula C10H12N5O13P3, charge -4; SMILES Nc1ncnc2c1ncn2[C@@H]1O[C@H](COP(=O)([O-])OP(=O)([O-])OP(=O)([O-])[O-])[C@@H](O)[C@H]1O
- H2O [water]: CHEBI:15377; formula H2O, charge 0; SMILES O
Right side:
- isoliquiritigenin 4-O-phosphate [isoliquiritigenin 4-O-phosphate(2-)]: CHEBI:747546; formula C15H11O7P, charge -2
- AMP [adenosine 5'-monophosphate(2−)]: CHEBI:456215; formula C10H12N5O7P, charge -2; SMILES Nc1ncnc2c1ncn2[C@@H]1O[C@H](COP(=O)([O-])[O-])[C@@H](O)[C@H]1O
- phosphate [hydrogenphosphate]: CHEBI:43474; formula HO4P, charge -2; SMILES O=P([O-])([O-])O
- 2 x H(+) [hydron]: CHEBI:15378; formula H, charge 1; SMILES [H+]
Status: approved, chemically balanced.
Comment: Published in: Hsu, C., Tsai, H.Y., Chen, S.D., Chang, C.F. and Su, N.W. Molecular insights into a promiscuous dikinase catalyzing monophosphorylation of structurally diverse natural polyphenols. ACS Catalysis 15 (2025) 13179–13191. DOI:10.1021/acscatal.5c03147
